# N1b-N2b:*-*:C1z+O1b-C1z+O3a
KEGG reaction class RC03230 (atom-type changes at the reaction centre, the different atoms and the matched atoms)

Substrate-product pairs:
dTDP-N-hydroxy-beta-L-evernosamine / dTDP-2,3,6-trideoxy-3-C-methyl-4-O-methyl-3-nitroso-beta-L-arabino-hexopyranose

Reactions:
dTDP-N-hydroxy-beta-L-evernosamine + NADPH + H+ + Oxygen <=> dTDP-2,3,6-trideoxy-3-C-methyl-4-O-methyl-3-nitroso-beta-L-arabino-hexopyranose + NADP+ + 2 H2O (R10663)
